# glycerol-3-phosphate oxidase
KEGG ortholog K28477
Symbol: glpD
EC: 1.1.3.21

## Reactions catalysed
- sn-Glycerol 3-phosphate + Oxygen <=> Glycerone phosphate + Hydrogen peroxide (R00846)

## Pathways
- Glycerophospholipid metabolism (map00564)
- Metabolic pathways (map01100)
- Biosynthesis of secondary metabolites (map01110)
